Organism: Corynebacterium urealyticum DSM 7109
Source: RegPrecise 3
Regulator type: Transcription factor
Regulation mode: repressor (activator)
Size: 84 genes in 49 operons
Method: comparative genomics reconstruction; positions are relative to the first gene's start codon

Regulated operons:
Operon whiB4
  Site: TGTGACCCCCGTAACA at -139 (score 4.1)
  whiB4 (cur_1871): Predicted transcriptional regulator, WhiB family
Operon sdhC-sdhA-sdhB-cg0448
  Site: AGTGACCAAGGTCTCC at -50 (score 3.9)
  sdhC (cur_0201): Succinate dehydrogenase, cytochrome b subunit (EC 1.3.99.1)
  sdhA (cur_0202): Succinate dehydrogenase, flavoprotein subunit (EC 1.3.99.1)
  sdhB (cur_0203): Succinate dehydrogenase, iron-sulfur cluster subunit (EC 1.3.99.1)
  cg0448 (cur_0204): Conserved hypothetical protein
Operon famR
  Site: AGTAATGAGCAGCACA at -4 (score 3.4)
  famR (cur_1726): Fatty acids metabolism transcriptional regulator FamR, MarR family
Operon fadA2
  Site: GGTGTTGGGGGTCACA at -144 (score 4)
  fadA2 (cur_1135): 3-ketoacyl-CoA thiolase (EC 2.3.1.16) / Acetyl-CoA acetyltransferase (EC 2.3.1.9)
Operon fadD11
  Site: CGTGATGAAGGCCACC at -202 (score 3.8)
  fadD11 (cur_0740): Acyl-CoA synthetase, AMP-binding protein
Operon actA
  Site: TGGGCTGAACGCCACA at -26 (score 3.4)
  actA (cur_1605): Butyryl-CoA:acetate-CoA transferase (EC 2.8.3.8)
Operon metE
  Site: AGTGTTTCATATCACT at -241 (score 4.2)
  metE (cur_1766): 5-methyltetrahydropteroyltriglutamate--homocysteine methyltransferase (EC 2.1.1.14)
Operon acn-acnR
  Site: GGTGGCAGACGTCACC at 74 (score 3.6)
  acn (cur_1021): Aconitate hydratase (EC 4.2.1.3) / 2-methylisocitrate dehydratase (EC 4.2.1.99)
  acnR (cur_1020): Aconitase gene transcriptional regulator AcnR, TetR family
Operon cg0879
  Site: TGTAACCAAGCTCACA at -130 (score 4.1)
  cg0879 (cur_0497): Conserved hypothetical protein
Operon serC
  Sites: TGTGAGCTACGCGACA at -159 (score 3.8); TGAGAACTGAACCACA at -80 (score 4.1)
  serC (cur_1558): Phosphoserine aminotransferase (EC 2.6.1.52)
Operon rpf2-ksgA-ispE-cg1040
  Site: GGTGATTTTGCGCACG at -119 (score 3.5)
  rpf2 (cur_0562): Cell wall-binding protein
  ksgA (cur_0563): Dimethyladenosine transferase (EC 2.1.1.-)
  ispE (cur_0564): 4-diphosphocytidyl-2-C-methyl-D-erythritol kinase (EC 2.7.1.148)
  cg1040 (cur_0565): Predicted ABC transporter, ATP-binding protein
Operon coaA
  Site: TGCGTTGCGCCCCACA at -97 (score 3.4)
  coaA (cur_0603): Pantothenate kinase (EC 2.7.1.33)
Operon cg1142-cg2803
  Site: AGTGACCTAAATCACT at -33 (score 4.8)
  cg1142 (cur_1582): Conserved hypothetical protein
  cg2803 (cur_1581): Conserved hypothetical protein
Operon deaD
  Sites: AGTATGCCACGTCACA at -138 (score 3.6); TGTGATCTGCCTTCCA at -69 (score 3.4)
  deaD (cur_0684): Cold shock ATP-dependent RNA helicase
Operon dnaB
  Site: TGTGGATTTGTCCACA at -205 (score 3.9)
  dnaB (cur_1984): Replicative DNA helicase (EC 3.6.1.-)
Operon qacA-qacR
  Site: AGTGACGCGGATCTCT at -83 (score 4)
  qacA (cur_0020): Antiseptic resistance protein
  qacR (cur_0019): Drugs resistance transcriptional regulator protein QacR, TetR family
Operon fadD5
  Site: AGTGACCTGCACCACT at -78 (score 4.3)
  fadD5 (cur_1339): Long-chain-fatty-acid--CoA ligase (EC 6.2.1.3)
Operon qacA
  Sites: AGTGTAACAAACCACA at -470 (score 3.9); TGTAACAAACCACACA at -468 (score 3.7)
  qacA (cur_0110): Antiseptic resistance protein
Operon ctaE-qcrC-qcrA-qcrB
  Site: GGTGGCGTGGATCACC at -383 (score 4)
  ctaE (cur_1236): Cytochrome c oxidase polypeptide III (EC 1.9.3.1)
  qcrC (cur_1235): Ubiquinol cytochrome C oxidoreductase, cytochrome C1 subunit
  qcrA (cur_1234): Ubiquinol-cytochrome C reductase, iron-sulfur subunit (EC 1.10.2.2)
  qcrB (cur_1233): Ubiquinol cytochrome C oxidoreductase, cytochrome B subunit (EC 1.10.2.2)
Operon ctaA
  Site: TGTGTGCTTCTTCACA at -92 (score 4.3)
  ctaA (cur_1002): Cytochrome oxidase assembly protein
Operon mptB-CORAM0001_0942-CORAM0001_0941
  Site: TGTGTCTTAAATAATT at -207 (score 3.5)
  mptB (cur_1005): Putative membrane protein
  CORAM0001_0942 (cur_1004): ABC-type multidrug transport system, ATPase component
  CORAM0001_0941 (cur_1003): ABC drug efflux pump, inner membrane subunit, DrrB family
Operon tpiA
  Site: TGAGTGGCAGCTCACA at -3 (score 4)
  tpiA (cur_0993): Triosephosphate isomerase (EC 5.3.1.1)
Operon genF
  Site: CGTGCCCCTCGTCACC at -101 (score 3.4)
  genF (cur_1672): Fumarylpyruvate hydrolase
Operon rpf1
  Site: GGTGAAACACGTCACA at -150 (score 4.4)
  rpf1 (cur_1567): Resuscitation-promoting factor Rpf1
Operon glcB
  Sites: TGTGATTTGTCTCTCG at -185 (score 4); CGTGATCGAGGTCACC at -38 (score 4)
  glcB (cur_0192): Malate synthase G (EC 2.3.3.9)
Operon fadE3-fadE4
  Site: TGTGATCTACGCCATG at -120 (score 3.9)
  fadE3 (cur_1688): Butyryl-CoA dehydrogenase (EC 1.3.99.2)
  fadE4 (cur_1687): Probable acyl-CoA dehydrogenase (EC 1.3.99.3)
Operon leuB
  Site: TGTGAGGTGATACACT at -53 (score 4.1)
  leuB (cur_0764): 3-isopropylmalate dehydrogenase (EC 1.1.1.85)
Operon sufR-sufB-sufD-sufC-sufS-sufU-sufT
  Site: AATTATTTAAGACACA at -65 (score 3.5)
  sufR (cur_1006): Iron-sulfur cluster biogenesis transcriptional regulator SufR, ArsR family
  sufB (cur_1007): Iron-sulfur cluster assembly protein SufB
  sufD (cur_1008): Iron-sulfur cluster assembly protein SufD
  sufC (cur_1009): Iron-sulfur cluster assembly ATPase protein SufC
  sufS (cur_1010): Cysteine desulfurase (EC 2.8.1.7), SufS subfamily
  sufU (cur_1011): Iron-sulfur cluster assembly scaffold protein
  sufT (cur_1012): Predicted Fe-S cluster assembly protein
Operon fadD10
  Site: TGTGACCTGAATCACG at -78 (score 4.6)
  fadD10 (cur_1749): 4-coumarate--CoA ligase 1 (EC 6.2.1.12)
Operon cg0952-mctC
  Site: TGTGATGGTAATCACA at -203 (score 4.7)
  cg0952 (cur_1522): Putative membrane protein
  mctC (cur_1523): Monocarboxylic acid transporter
Operon pck
  Site: GGTGAAGAAAAACTCT at -220 (score 3.4)
  pck (cur_0173): Phosphoenolpyruvate carboxykinase [GTP] (EC 4.1.1.32)
Operon aldA
  Site: TGTAAAGTGTCTCACA at -49 (score 3.9)
  aldA (cur_1813): Aldehyde dehydrogenase (EC 1.2.1.3)
Operon pta-ackA
  Sites: TGTGACGTGCGCTACG at -214 (score 3.6); AGTGAAGCCGATCACA at -180 (score 4.3)
  pta (cur_1739): Phosphate acetyltransferase (EC 2.3.1.8)
  ackA (cur_1738): Acetate kinase (EC 2.7.2.1)
Operon glnA
  Site: TGTGATCCGAGCAACC at -50 (score 3.6)
  glnA (cur_1255): Glutamine synthetase type I (EC 6.3.1.2)
Operon cg3090
  Site: TGTGGCGAAGGCCACA at -1 (score 4.3)
  cg3090 (cur_1844): Predicted permease, MFS family
Operon fadA1-fadB1
  Site: AGTGATGCAGGACACA at -47 (score 4.5)
  fadA1 (cur_0179): 3-ketoacyl-CoA thiolase (EC 2.3.1.16) / Acetyl-CoA acetyltransferase (EC 2.3.1.9)
  fadB1 (cur_0178): Enoyl-CoA hydratase [isoleucine degradation] (EC 4.2.1.17) / 3-hydroxyacyl-CoA dehydrogenase (EC 1.1.1.35) / 3-hydroxybutyryl-CoA epimerase (EC 5.1.2.3)
Operon gdh
  Sites: TGTAATCAAGATCTCA at -176 (score 3.9); TATGATGTACATCACG at -46 (score 4.3)
  gdh (cur_0800): NADP-specific glutamate dehydrogenase (EC 1.4.1.4)
Operon aceA
  Sites: CGAGAGACAAATCACA at -268 (score 4); AGTGGCCCATGACACA at -138 (score 4)
  aceA (cur_0191): Isocitrate lyase (EC 4.1.3.1) / Methylisocitrate lyase (EC 4.1.3.30)
Operon prpD-prpC
  Site: TGTGAGGAGGCTCATA at -16 (score 4)
  prpD (cur_0447): 2-methylcitrate dehydratase (EC 4.2.1.79)
  prpC (cur_0448): 2-methylcitrate synthase (EC 2.3.3.5)
Operon fadE6
  Sites: GGTGACTGAGGCCACA at -114 (score 4.1); AGAGTTCTGGGTCACA at -72 (score 4.1)
  fadE6 (cur_0606): Butyryl-CoA dehydrogenase (EC 1.3.99.2)
Operon thrC
  Site: TGAGACGTGGACTACT at -6 (score 3.4)
  thrC (cur_1285): Threonine synthase (EC 4.2.3.1)
Operon acx
  Site: TGTGGCCTTCGCCACA at 30 (score 4.3)
  acx (cur_1845): Acyl-CoA oxidase 1, peroxisomal (EC 1.3.3.6)
Operon fabG2-fas
  Site: TGTGACCCCCAACACC at -161 (score 4)
  fabG2 (cur_1136): 3-oxoacyl-[acyl-carrier protein] reductase (EC 1.1.1.100)
  fas (cur_1137): Acyl dehydratase
Operon atpB-atpE-atpF-atpH-atpA-atpG-atpD-atpC
  Site: GGTGAATGTGATCACA at -263 (score 4)
  atpB (cur_0710): ATP synthase A chain (EC 3.6.3.14)
  atpE (cur_0711): ATP synthase C chain (EC 3.6.3.14)
  atpF (cur_0712): ATP synthase B chain (EC 3.6.3.14)
  atpH (cur_0713): ATP synthase delta chain (EC 3.6.3.14)
  atpA (cur_0714): ATP synthase alpha chain (EC 3.6.3.14)
  atpG (cur_0715): ATP synthase gamma chain (EC 3.6.3.14)
  atpD (cur_0716): ATP synthase beta chain (EC 3.6.3.14)
  atpC (cur_0717): ATP synthase epsilon chain (EC 3.6.3.14)
Operon cg0360
  Site: TGTGAATATTGATACC at -29 (score 3.9)
  cg0360 (cur_1859): Predicted phosphatase
Operon fadD6
  Site: TGAGACCCGCATCACA at -49 (score 4.5)
  fadD6 (cur_0212): Long-chain-fatty-acid--CoA ligase (EC 6.2.1.3)
Operon gltA
  Sites: TGTGGTTCAGTTCTCA at -317 (score 4.1); TGTCGCGTAGCTCACA at -238 (score 3.8)
  gltA (cur_1557): Citrate synthase (EC 2.3.3.1)
Operon pbp1B
  Sites: TGTTACGGGGGTCACA at -401 (score 4.1); TGTGATGCGCCCCACA at -191 (score 4.5)
  pbp1B (cur_1872): Multimodular transpeptidase-transglycosylase (EC 2.4.1.129)
Operon ilvB-ilvN-ilvC
  Site: TGTTAGTATCATCACA at -140 (score 4)
  ilvB (cur_0753): Acetolactate synthase, large subunit (EC 2.2.1.6)
  ilvN (cur_0754): Acetolactate synthase, small subunit (EC 2.2.1.6)
  ilvC (cur_0755): Ketol-acid reductoisomerase (EC 1.1.1.86)

Regulon: GlxR regulon
Biological process: Energy metabolism; Carbohydrate metabolism
Effector: Cyclic 3',5'-AMP
Regulator family: CRP
Regulator locus tag: cur_1867
Regulog: GlxR - Corynebacteriaceae
